Organism: Homo sapiens
Location: Cell membrane; Multi-pass membrane protein; Multi-pass membrane protein; Multi-pass membrane protein; Basolateral cell membrane; Cell junction; synapse; postsynaptic cell membrane
General function: Involved in G-protein coupled receptor protein signaling pathway
Specific function: The muscarinic acetylcholine receptor mediates various cellular responses, including inhibition of adenylate cyclase, breakdown of phosphoinositides and modulation of potassium channels through the action of G proteins. Primary transducing effect is Pi turnover
Domains: 7tm_1 (PF00001)

Pathways
Betazole Action Pathway (SMP00736); Cimetidine Action Pathway (SMP00232); Esomeprazole Action Pathway (SMP00225); Famotidine Action Pathway (SMP00231); Gastric Acid Production (SMP00589); Lafutidine H2-Antihistamine Action (SMP51038); Lansoprazole Action Pathway (SMP00227); Metiamide Action Pathway (SMP00735); Nizatidine Action Pathway (SMP00233); Omeprazole Action Pathway (SMP00226); Pantoprazole Action Pathway (SMP00228); Pirenzepine Action Pathway (SMP00246); Rabeprazole Action Pathway (SMP00229); Ranitidine Action Pathway (SMP00230); Roxatidine acetate Action Pathway (SMP00734)

Associated metabolites
Olanzapine; Cevimeline (PMID 17139284, 17016423, 18450949, 11752352); Tramadol (PMID 11561087, 12401609); Succinylcholine (PMID 9523819, 11752352); Ziprasidone (PMID 17848919); Disopyramide (PMID 10413067); Ipratropium bromide (PMID 15987237); Metixene (PMID 17139284, 17016423); Terfenadine (PMID 10212017); Trihexyphenidyl (PMID 1635586, 1994002, 3208836); Oxyphencyclimine (PMID 17139284, 17016423, 1426023, 3247303); Procyclidine (PMID 20624420, 1426023); Promazine 5-sulfoxide (PMID 17139284, 17016423); Hyoscyamine (PMID 11495349); Cyproheptadine (PMID 2625138); Methylscopolamine (PMID 19498041, 12815157, 20687226); Darifenacin (PMID 20395537, 19416629, 18046909, 11752352); Tridihexethyl (PMID 17139284, 17016423); Nortriptyline (PMID 7855217); Nicardipine (PMID 2981533); Paroxetine (PMID 7855217); Benzquinamide (PMID 17139284, 17016423); Propiomazine (PMID 17139284, 17016423); Tropicamide (PMID 17594079); Maprotiline (PMID 6297650, 7052344, 6118411); N-Dealkylated tolterodine (PMID 11752352, 14769832, 19168050, 11193006); Oxybutynin (PMID 17139284, 17016423, 19275276, 19446545, 20590605, 17222678, 16406943, 11752352); Promethazine (PMID 12476402); Pilocarpine (PMID 19498041, 18824613); Doxepin (PMID 7855217, 2329499, 2141000); Desipramine (PMID 7855217); Mivacurium (PMID 19020136); Diphenidol (PMID 17139284, 17016423, 12185001, 10530931, 1863523); Aripiprazole (PMID 17848919); Chlorprothixene (PMID 7855217); Pancuronium (PMID 20400785, 8572329); Pipecuronium (PMID 12426786); Methotrimeprazine (PMID 2870716, 2899826); Tiotropium (PMID 11752352, 12582447, 11281822, 10188785); Isopropamide (PMID 3580704, 29133); Mepenzolate (PMID 7623487, 2791613, 7122991); Fesoterodine (PMID 11752352, 12076307); Methacholine (PMID 20888332, 20347047, 19951374, 19460789)

Gene Ontology
Component: cell part; membrane; membrane part; intrinsic to membrane; integral to membrane
Function: molecular transducer activity; muscarinic acetylcholine receptor activity; g-protein coupled acetylcholine receptor activity; g-protein coupled amine receptor activity; g-protein coupled receptor activity; transmembrane receptor activity; receptor activity; signal transducer activity
Process: g-protein coupled receptor protein signaling pathway; cell surface receptor linked signaling pathway; signaling pathway; signaling

References
PMID 15489334, PMID 16710414, PMID 15014171, PMID 11238933, PMID 3443095, PMID 3272174, PMID 15870063

Protein: Muscarinic acetylcholine receptor M3 (gene CHRM3, UniProt P20309, HMDBP10807, locus 1q43)